Ortholog: T3SS secreted effector NleB
KEGG ortholog K23657
Symbol: nleB

## Pathways
Pathogenic Escherichia coli infection (map05130)

## Networks
Pathogenic Escherichia coli (nt06180)
TNF signaling (nt06516)
Apoptosis (nt06524)
Escherichia NleB to TNF-NFKB signaling pathway (N00928)
Escherichia NleB1 to crosstalk between extrinsic and intrinsic apoptotic pathways (N00936)

## References
Kelly M et al. Essential role of the type III secretion system effector NleB in colonization of mice by Citrobacter rodentium. Infect Immun 74:2328-37 (2006) doi:10.1128/IAI.74.4.2328-2337.2006
